MNXR181469: alcohol dehydrogenase [NAD(P)+]

Reaction: NADH + H(+) + triacontanal = triacontan-1-ol + NAD(+)
Mass and charge balanced.
Compounds:
- NADH (MNXM10; chebi:57945), C21H27N7O14P2, charge -2, SMILES NC(=O)C1=CN([C@@H]2O[C@H](COP(=O)([O-])OP(=O)([O-])OC[C@H]3O[C@@H](N4C=NC5=C4N=CN=C5N)[C@H](O)[C@@H]3O)[C@@H](O)[C@H]2O)C=CC1
- H(+) (MNXM1; mnx:PROTON), H, charge 1, SMILES [H+]
- triacontanal (MNXM87693; chebi:84946), C30H60O, charge 0, SMILES CCCCCCCCCCCCCCCCCCCCCCCCCCCCCC=O
- triacontan-1-ol (MNXM87692; chebi:28409), C30H62O, charge 0, SMILES CCCCCCCCCCCCCCCCCCCCCCCCCCCCCCO
- NAD(+) (MNXM8; chebi:57540), C21H26N7O14P2, charge -1, SMILES NC(=O)C1=CC=C[N+]([C@@H]2O[C@H](COP(=O)([O-])OP(=O)([O-])OC[C@H]3O[C@@H](N4C=NC5=C4N=CN=C5N)[C@H](O)[C@@H]3O)[C@@H](O)[C@H]2O)=C1
EC numbers: 1.1.1.71 (alcohol dehydrogenase [NAD(P)(+)])

The same reaction in each source database:
- ModelSEED rxn36142 (alcohol dehydrogenase [NAD(P)+]; ALCOHOL-DEHYDROGENASE-NADP+-RXN.c.metaexp.CPD-7877_CPD-7888_NAD_NADH; alcohol dehydrogenase [NAD(P)]; alcohol:NAD(P)+ oxidoreductase; aldehyde reductase (NADPH/NADH); retinal reductase): NAD + 1-Triacontanol = NADH + H+ + triacontanal
